# Calsenilin (gene KCNIP3, UniProt Q9Y2W7, HMDBP02787, locus 2q21.1); also called A-type potassium channel modulatory protein 3, DRE-antagonist modulator, DREAM, KChIP3, Kv channel-interacting protein 3

Organism: Homo sapiens
Location: Cell membrane; Lipid-anchor; Cytoplasm; Golgi apparatus; Endoplasmic reticulum; Nucleus (Probable)
General function: Involved in calcium ion binding
Specific function: May play a role in the regulation of PSEN2 proteolytic processing and apoptosis. Together with PSEN2 involved in modulation of beta-amyloid formation
Domains: efhand (PF00036)

## Associated metabolites
Calcium; Magnesium; Potassium

## Gene Ontology
Function: cation binding; metal ion binding; binding; calcium ion binding; ion binding

## References
PMID 15815621, PMID 15489334, PMID 16959974, PMID 9771752, PMID 10078534, PMID 10676964, PMID 11278424, PMID 11259376, PMID 11988022, PMID 12829703, PMID 12837631, PMID 14720210, PMID 17962406